# (3S)-2,3-epoxy-2,3-dihydrosqualene mutase (cyclizing, camelliol-C-forming)
KEGG reaction R09713

Equation:
(S)-2,3-Epoxysqualene <=> Camelliol C

Compounds:
- (S)-2,3-Epoxysqualene (C01054, C30H50O)
- Camelliol C (C19835, C30H50O)

Substrate-product pairs:
- (S)-2,3-Epoxysqualene / Camelliol C (RC02622)

Pathways:
- Sesquiterpenoid and triterpenoid biosynthesis (map00909)

Enzymes:
- camelliol C synthase (EC 5.4.99.38)

Orthologs:
- camelliol C synthase (CAMS1, LUP3, K15822): Arabidopsis CAMS1

Cross-references:
- RHEA: 31014
